# References for The Bacterial Porin, OmpW (OmpW) Family (TC 1.B.39)

Albrecht, R., K. Zeth, J. Söding, A. Lupas, and D. Linke. (2006). Expression, crystallization and preliminary X-ray crystallographic studies of the outer membrane protein OmpW from Escherichia coli. Acta Crystallogr Sect F Struct Biol Cryst Commun 62: 415-418.
Beketskaia, M.S., D.C. Bay, and R.J. Turner. (2014). Outer membrane protein OmpW participates with small multidrug resistance protein member EmrE in quaternary cationic compound efflux. J. Bacteriol. 196: 1908-1914.
Benz, R., M.D. Jones, F. Younas, E. Maier, N. Modi, R. Mentele, F. Lottspeich, U. Kleinekathöfer, and J. Smit. (2015). OmpW of Caulobacter crescentus Functions as an Outer Membrane Channel for Cations. PLoS One 10: e0143557.
Gensberg, K., A.W. Smith, F.S. Brinkman, and R.E. Hancock. (1999). Identification of oprG, a gene encoding a major outer membrane protein of Pseudomonas aeruginosa. J. Antimicrob. Chemother. 43: 607-608.
Giacani L., Brandt SL., Ke W., Reid TB., Molini BJ., Iverson-Cabral S., Ciccarese G., Drago F., Lukehart SA. and Centurion-Lara A. (2015). Transcription of TP0126, Treponema pallidum putative OmpW homolog, is regulated by the length of a homopolymeric guanosine repeat. Infect Immun. 83(6):2275-89.
Gil, F., F. Ipinza, J. Fuentes, R. Fumeron, J.M. Villarreal, A. Aspée, G.C. Mora, C.C. Vásquez, and C. Saavedra. (2007). The ompW (porin) gene mediates methyl viologen (paraquat) efflux in Salmonella enterica serovar typhimurium. Res. Microbiol. 158: 529-536.
Kucharska, I., P. Seelheim, T. Edrington, B. Liang, and L.K. Tamm. (2015). OprG Harnesses the Dynamics of its Extracellular Loops to Transport Small Amino Acids across the Outer Membrane of Pseudomonas aeruginosa. Structure 23: 2234-2245.
Ladkau, N., M. Assmann, M. Schrewe, M.K. Julsing, A. Schmid, and B. Bühler. (2016). Efficient production of the Nylon 12 monomer ω-aminododecanoic acid methyl ester from renewable dodecanoic acid methyl ester with engineered Escherichia coli. Metab Eng 36: 1-9. [Epub: Ahead of Print]
Neher, T.M. and D.R. Lueking. (2009). Pseudomonas fluorescens ompW: plasmid localization and requirement for naphthalene uptake. Can. J. Microbiol. 55: 553-563.
O''Brien, E.S., B. Fuglestad, H.J. Lessen, M.A. Stetz, D.W. Lin, B.S. Marques, K. Gupta, K.G. Fleming, and J.J. Wand. (2020). Membrane Proteins Have Distinct Fast Internal Motion and Residual Conformational Entropy. Angew Chem Int Ed Engl. [Epub: Ahead of Print]
Pilsl, H., D. Smajs, and V. Braun. (1999). Characterization of colicin S4 and its receptor, OmpW, a minor protein of the Escherichia coli outer membrane. J. Bacteriol. 181: 3578-3581.
Ritter A., Com E., Bazire A., Goncalves Mdos S., Delage L., Le Pennec G., Pineau C., Dreanno C., Compere C. and Dufour A. (2012). Proteomic studies highlight outer-membrane proteins related to biofilm development in the marine bacterium Pseudoalteromonas sp. D41. Proteomics. 12(21):3180-92.
Sanganna Gari, R.R., P. Seelheim, B. Marsh, V. Kiessling, C.E. Creutz, and L.K. Tamm. (2018). Quaternary structure of the small amino acid transporter OprG from Pseudomonas aeruginosa. J. Biol. Chem. [Epub: Ahead of Print]
Sullivan, J.T., S.D. Brown, and C.W. Ronson. (2013). The NifA-RpoN regulon of Mesorhizobium loti strain R7A and its symbiotic activation by a novel LacI/GalR-family regulator. PLoS One 8: e53762.
Touw, D.S., D.R. Patel, and B. van den Berg. (2010). The crystal structure of OprG from Pseudomonas aeruginosa, a potential channel for transport of hydrophobic molecules across the outer membrane. PLoS One 5: e15016.
van Beilen, J.B., G. Eggink, H. Enequist, R. Bos, and B. Witholt. (1992). DNA sequence determination and functional characterization of the OCT-plasmid-encoded alkJKL genes of Pseudomonas oleovorans. Mol. Microbiol. 6: 3121-3136.
Xiao, M., Y. Lai, J. Sun, G. Chen, and A. Yan. (2016). Transcriptional Regulation of the Outer Membrane Porin Gene ompW Reveals its Physiological Role during the Transition from the Aerobic to the Anaerobic Lifestyle of Escherichia coli. Front Microbiol 7: 799.